L3MBTL1 (L3MBTL histone methyl-lysine binding protein 1)
Homo sapiens, CollecTRI2

Regulator class: DNA-binding transcription factor
Content: signed links from curated resources and from text mining of abstracts (ExTRI2); counts in brackets are statements of an increase or a decrease

Activated targets (1):
- CTNNB1 (catenin beta 1): ExTRI2; PMID 29898393

Repressed targets (3):
- RUNX1 (RUNX family transcription factor 1): ExTRI2, TRRUST, NTNU Curated (0 up, 5 down); PMID 18474616
- CDKN1A (cyclin dependent kinase inhibitor 1A): ExTRI2; PMID 20870725
- BBC3 (BCL2 binding component 3): ExTRI2; PMID 20870725

Targets with no sign in the literature, given a positive sign by the database's default rules (2):
- MYC (MYC proto-oncogene, bHLH transcription factor): ExTRI2, TRRUST; PMID 23543057
- SMAD5 (SMAD family member 5): ExTRI2; PMID 25754204
